Data on one enzyme class from the literature (BRENDA)
Reaction: (3E)-2-oxohex-3-enedioate = 2-oxopent-4-enoate + CO2
Reaction and mechanism in Pseudomonas putida: (3E)-2-oxohex-3-enedioate = 2-oxopent-4-enoate + CO2 (mechanism) [Lian 1994, Stanley 2000]
Substrates and products in Pseudomonas putida: 4-Oxalocrotonate -> 2-Oxopent-4-enoate + CO2 (2-hydroxy-2,4-pentanedienoate is an intermediate) [Lian 1994]; 2-oxo-3-hexenedioate -> 2-oxopent-4-enoate + CO2 (4-OD and vinylpyruvate hydratase form a complex, 2-hydroxy-2,4-pentadienoate is the product of 4-OD and 2-oxo-4-pentenoate results from a vinylpyruvate hydratase-catalyzed process) [Stanley 2000]; 4-Oxalocrotonate -> 2-Oxopent-4-enoate + CO2 [Johnson 2004]; (3E)-2-oxohex-3-enedioate -> 2-oxopent-4-enoate + CO2 [Guimaraes 2016]
Metals and ions in Pseudomonas putida: Mg2+ (assay in presence of 5 mM Mg2+) [Guimaraes 2016]
Inhibitors (-) in Pseudomonas putida: (2E)-2-fluorohex-2-en-4-ynoic acid [Johnson 2004]; (2E)-2-fluoropent-2-en-4-ynoic acid [Johnson 2004]; (2E)-2-fluoropenta-2,4-dienoic acid [Johnson 2004]; (2E,4E)-2-fluorohexa-2,4-dienedioic acid [Johnson 2004]; (2E,4E)-2-fluorohexa-2,4-dienoic acid [Johnson 2004]; (2Z)-2-fluorohex-2-en-4-ynedioic acid [Johnson 2004]; (2Z)-2-fluoropent-2-en-4-ynoic acid [Johnson 2004]; (2Z)-2-fluoropenta-2,4-dienoic acid [Johnson 2004]; (2Z,4E)-2-fluorohexa-2,4-dienoic acid [Johnson 2004]
Ki in Pseudomonas putida: 0.00011 mM for (2E)-2-fluoropenta-2,4-dienoic acid (pH 7.3, 22°C) [Johnson 2004]; 0.0003 mM for (2Z)-2-fluorohex-2-en-4-ynedioic acid (pH 7.3, 22°C) [Johnson 2004]; 0.00034 mM for (2Z)-2-fluoropenta-2,4-dienoic acid (pH 7.3, 22°C) [Johnson 2004]; 0.0022 mM for (2E,4E)-2-fluorohexa-2,4-dienoic acid (pH 7.3, 22°C) [Johnson 2004]; 0.0068 mM for (2E)-2-fluorohex-2-en-4-ynoic acid (pH 7.3, 22°C) [Johnson 2004]; 0.0085 mM for (2Z,4E)-2-fluorohexa-2,4-dienoic acid (pH 7.3, 22°C) [Johnson 2004]; 0.014 mM for (2E)-2-fluoropent-2-en-4-ynoic acid (pH 7.3, 22°C) [Johnson 2004]; 0.045 mM for (2E,4E)-2-fluorohexa-2,4-dienedioic acid (pH 7.3, 22°C) [Johnson 2004]; 0.05 mM for (2Z)-2-fluoropent-2-en-4-ynoic acid (pH 7.3, 22°C) [Johnson 2004]
KM in Pseudomonas putida: 68 mM for 2-oxo-3-hexenedioate (pH 7.3) [Stanley 2000]; 0.006 mM for 4-oxalocrotonate (mutant E111Q, in complex with vinylpuruvate hydratase) [Johnson 2004]; 0.0066 mM for 4-oxalocrotonate (wild-type, in complex with vinylpuruvate hydratase) [Johnson 2004]; 0.047 mM for 4-oxalocrotonate (mutant E109Q, in complex with vinylpuruvate hydratase) [Johnson 2004]; 0.0049 mM for (3E)-2-oxohex-3-enedioate (25°C, pH 8.0) [Guimaraes 2016]; 0.0199 mM for (3E)-2-oxohex-3-enedioate (25°C, pH 7.4) [Guimaraes 2016]; 0.0222 mM for (3E)-2-oxohex-3-enedioate (25°C, pH 7.0) [Guimaraes 2016]; 0.0517 mM for (3E)-2-oxohex-3-enedioate (25°C, pH 6.0) [Guimaraes 2016]; 0.0647 mM for (3E)-2-oxohex-3-enedioate (25°C, pH 6.5) [Guimaraes 2016]
kcat in Pseudomonas putida: 68 s-1 for 2-oxo-3-hexenedioate [Stanley 2000]; 0.02 s-1 for 4-oxalocrotonate (mutant E111Q, in complex with vinylpuruvate hydratase) [Johnson 2004]; 0.03 s-1 for 4-oxalocrotonate (mutant E109Q, in complex with vinylpuruvate hydratase) [Johnson 2004]; 68 s-1 for 4-oxalocrotonate (wild-type, in complex with vinylpuruvate hydratase) [Johnson 2004]; 21.8 s-1 for (3E)-2-oxohex-3-enedioate (25°C, pH 8.0) [Guimaraes 2016]; 22.5 s-1 for (3E)-2-oxohex-3-enedioate (25°C, pH 6.0) [Guimaraes 2016]; 98.8 s-1 for (3E)-2-oxohex-3-enedioate (25°C, pH 7.4) [Guimaraes 2016]; 104.2 s-1 for (3E)-2-oxohex-3-enedioate (25°C, pH 7.0) [Guimaraes 2016]; 108.4 s-1 for (3E)-2-oxohex-3-enedioate (25°C, pH 6.5) [Guimaraes 2016]
kcat/KM in Pseudomonas putida: 440 mM-1 s-1 for (3E)-2-oxohex-3-enedioate (25°C, pH 6.0) [Guimaraes 2016]; 1700 mM-1 s-1 for (3E)-2-oxohex-3-enedioate (25°C, pH 6.5) [Guimaraes 2016]; 4500 mM-1 s-1 for (3E)-2-oxohex-3-enedioate (25°C, pH 8.0) [Guimaraes 2016]; 4700 mM-1 s-1 for (3E)-2-oxohex-3-enedioate (25°C, pH 7.0) [Guimaraes 2016]; 5000 mM-1 s-1 for (3E)-2-oxohex-3-enedioate (25°C, pH 7.4) [Guimaraes 2016]
Variants in Pseudomonas putida: E109Q (7fold increase in Km-value, 2270fold decrease in kcat, no influence of mutation to vinylpyruvate hydratase activity) [Johnson 2004]; E111Q (Km-value comparable to wild-type, 3400fold decrease in kcat no influence of mutation to vinylpyruvate hydratase activity) [Johnson 2004]
Subunits in Pseudomonas putida: enzyme forms a complex with vinylpyruvate hydratase, which is only active when stabilized in this complex [Johnson 2004]; monomer (1 * 28400, calculated from sequence) [Guimaraes 2016]
Molecular weight in Pseudomonas putida: 25000-30000 Da (gel filtration) [Guimaraes 2016]; 26000 Da (dynamic light scattering) [Guimaraes 2016]
Crystal structure in Pseudomonas putida: crystal structures for NahK in apo form and bonded with substrate analogues. A lid domain may be implicated in substrate binding [Guimaraes 2016]
Purification in Pseudomonas putida: complex with vinylpyruvate hydratase, homogenetiy [Stanley 2000]; expression and purification of a monomeric, stable and active 4-OD in the absence of vinylpyruvate hydratase [Guimaraes 2016]
Application in Pseudomonas putida: synthesis (expression and purification of a monomeric, stable and active enzyme in the absence of vinylpyruvate hydratase) [Guimaraes 2016]
Substrates and products in Bordetella sp.: 4-Oxalocrotonate -> 2-Oxopent-4-enoate + CO2 [Orii 2006]
Metals and ions in Bordetella sp.: Mg2+ (required) [Orii 2006]
Inhibitors (-) in Bordetella sp.: CoCl2 (1 mM, 47% remaining activity) [Orii 2006]; FeSO4 (1 mM, 23% remaining activity) [Orii 2006]; iodoacetic acid (1 mM, 64% remaining activity) [Orii 2006]; K3Fe(CN)6 (1 mM, 36% remaining activity) [Orii 2006]; MnSO4 (1 mM, 9% remaining activity) [Orii 2006]; N-Methylmaleimide (1 mM, 58% remaining activity) [Orii 2006]; p-chloromercuribenzoic acid (1 mM, 54% remaining activity) [Orii 2006]; Tiron (1 mM, 59% remaining activity) [Orii 2006]
Specific activity in Bordetella sp.: 0.05 µmol/min/mg (cell extract) [Orii 2006]; 18 µmol/min/mg (after 360fold purification) [Orii 2006]
Source tissue in Bordetella sp.: culture condition:4-amino-3-hydroxybenzoate-grown cell [Orii 2006]
Molecular weight in Bordetella sp.: 29000 Da (SDS-PAGE) [Orii 2006]
Purification in Bordetella sp.: DE52 cellulose column chromatography and DEAE-Cellulofine A800 column chromatography, DEAE-Toyopearl column chromatography, streptomycin sulfate precipitation, and ammonium sulfate precipitation [Orii 2006]
Natural substrates and products in Geobacillus stearothermophilus: 4-Oxalocrotonate -> 2-Oxopent-4-enoate + CO2 [Omokoko 2008]
Molecular weight in Geobacillus stearothermophilus: 28900 Da (calculated from the deduced amino acid sequences) [Omokoko 2008]
Natural substrates and products in Cupriavidus necator: 4-Oxalocrotonate -> ? (but not p-cresol) [Hughes 1984]; 4-Oxalocrotonate -> ? (strain 345: induced by growth with m-toluate, strain RA1012: induced by growth with p-cresol, but not m-toluate) [Hughes 1984]
Substrates and products in Cupriavidus necator: 4-Oxalocrotonate -> 2-Oxopent-4-enoate + CO2 [Hughes 1984]
Natural substrates and products in Cupriavidus necator 345 / Cupriavidus necator RA1012: 4-Oxalocrotonate -> ? (but not p-cresol) [Hughes 1984]; 4-Oxalocrotonate -> ? (strain 345: induced by growth with m-toluate, strain RA1012: induced by growth with p-cresol, but not m-toluate) [Hughes 1984]
Substrates and products in Cupriavidus necator 345 / Cupriavidus necator RA1012: 4-Oxalocrotonate -> 2-Oxopent-4-enoate + CO2 [Hughes 1984]
Natural substrates and products in Ralstonia pickettii / Ralstonia pickettii PKO1: 4-Oxalocrotonate -> ? (enzyme is involved in the meta-cleavage pathway for catechols) [Kukor 1991]; 4-Oxalocrotonate -> ? (phenol and m-cresol are inducers) [Kukor 1991]
Substrates and products in Ralstonia pickettii / Ralstonia pickettii PKO1: 4-Oxalocrotonate -> 2-Oxopent-4-enoate + CO2 [Kukor 1991]
Natural substrates and products in Pseudomonas sp.: 4-Oxalocrotonate -> ? (enzyme of the phenol/3,4-dimethylphenol catabolic pathway) [Shingler 1992]
Substrates and products in Pseudomonas sp.: 4-Oxalocrotonate -> 2-Oxopent-4-enoate + CO2 [Shingler 1992]
Cloning in Pseudomonas sp.: expression in Escherichia coli [Shingler 1992]
Natural substrates and products in Pseudomonas sp. CF 600: 4-Oxalocrotonate -> ? (enzyme of the phenol/3,4-dimethylphenol catabolic pathway) [Shingler 1992]
Substrates and products in Pseudomonas sp. CF 600: 4-Oxalocrotonate -> 2-Oxopent-4-enoate + CO2 [Shingler 1992]
Substrates and products in Pseudomonas putida mt-2 / ATCC 33015 / DSM 3931 / NCIB 12182 / NCIMB 12182: 2-oxo-3-hexenedioate -> 2-oxopent-4-enoate + CO2 (4-OD and vinylpyruvate hydratase form a complex, 2-hydroxy-2,4-pentadienoate is the product of 4-OD and 2-oxo-4-pentenoate results from a vinylpyruvate hydratase-catalyzed process) [Stanley 2000]
Substrates and products in Bordetella sp. 10d: 4-Oxalocrotonate -> 2-Oxopent-4-enoate + CO2 [Orii 2006]
Natural substrates and products in Geobacillus stearothermophilus DSM 6285: 4-Oxalocrotonate -> 2-Oxopent-4-enoate + CO2 [Omokoko 2008]
Substrates and products in Pseudomonas putida G7: (3E)-2-oxohex-3-enedioate -> 2-oxopent-4-enoate + CO2 [Guimaraes 2016]

Enzyme: EC 4.1.1.77: 2-oxo-3-hexenedioate decarboxylase.
Class: Lyases > Carbon-carbon lyases > Carboxy-lyases
Synonyms: Decarboxylase, 4-oxalocrotonate, Oxalocrotonate decarboxylase, 4-OD, NahK, 4OD, 4-oxalocrotonate decarboxylase
BRENDA pathways: aerobic toluene degradation; phenol degradation; tryptophan metabolism
KEGG pathways: Benzoate degradation; Microbial metabolism in diverse environments
MetaCyc pathways: 2,2'-dihydroxybiphenyl degradation; 2,3-dihydroxybenzoate degradation; 2-amino-3-carboxymuconate semialdehyde degradation to 2-hydroxypentadienoate; 2-aminophenol degradation; 2-nitrobenzoate degradation I; 3-chlorocatechol degradation III (meta pathway); 4-amino-3-hydroxybenzoate degradation; 4-chloronitrobenzene degradation; 4-nitrotoluene degradation II; catechol degradation to 2-hydroxypentadienoate II; orthanilate degradation; protocatechuate degradation III (para-cleavage pathway)
Protein in Pseudomonas putida: studied in [Lian 1994, Johnson 2004]; mt-2 [Stanley 2000]; nahK (Q1XGK3) [Guimaraes 2016]
Names used in Pseudomonas putida: 4-OD [Stanley 2000]; NahK [Guimaraes 2016]
Protein in Bordetella sp.: studied in [Orii 2006]
Names used in Bordetella sp.: 4OD [Orii 2006]
Protein in Geobacillus stearothermophilus: B0VXM8 (DSM6285) [Omokoko 2008]
Names used in Geobacillus stearothermophilus: 4-oxalocrotonate decarboxylase [Omokoko 2008]; 4OD [Omokoko 2008]
Protein in Cupriavidus necator: basonym Alcaligenes eutrophus [Hughes 1984]
Protein in Cupriavidus necator 345 / Cupriavidus necator RA1012: studied in [Hughes 1984]
Protein in Ralstonia pickettii / Ralstonia pickettii PKO1: studied in [Kukor 1991]
Protein in Pseudomonas sp.: studied in [Shingler 1992]
Protein in Pseudomonas sp. CF 600: studied in [Shingler 1992]
Protein in Pseudomonas putida mt-2 / ATCC 33015 / DSM 3931 / NCIB 12182 / NCIMB 12182: mt-2 [Stanley 2000]
Protein in Bordetella sp. 10d: studied in [Orii 2006]
Protein in Geobacillus stearothermophilus DSM 6285: B0VXM8 (DSM6285) [Omokoko 2008]
Protein in Pseudomonas putida G7: nahK (Q1XGK3) [Guimaraes 2016]

References:
[Hughes 1984] Hughes, E.J.L.; Bayly, R.C.; Skurray, R.A. Evidence for isofunctional enzymes in the degradation of phenol, m- and p-toluate, and p-cresol via catechol meta-cleavage pathways in Alcaligenes eutrophus (1984), J. Bacteriol., 158, 79-83.
[Kukor 1991] Kukor, J.J.; Olsen, R.H. Genetic organization and regulation of a meta cleaveage pathway for catechols produced from catabolism of toluene, benzene, phenol, and cresols by Pseudomonas pickettii PKO1 (1991), J. Bacteriol., 173, 4587-4594.
[Shingler 1992] Shingler, V.; Powlowski, J.; Marklund, U. Nucleotide sequence and functional analysis of the complete phenol/3,4-dimethylphenol catabolic pathway of Pseudomonas sp. strain CF600 (1992), J. Bacteriol., 174, 711-724.
[Lian 1994] Lian, H.; Whitman, C.P. Stereochemical and isotopic labelling studies of 4-oxalocrotonate decarboxylase and vinylpyruvate hydratase: analysis and mechanistic implications (1994), J. Am. Chem. Soc., 116, 10403-10411.
[Stanley 2000] Stanley, T.M.; Johnson, W.H., Jr.; Burks, E.A.; Whitman, C.P.; Hwang, C.C.; Cook, P.F. Expression and stereochemical and isotope effect studies of active 4-oxalocrotonate decarboxylase (2000), Biochemistry, 39, 718-726.
[Johnson 2004] Johnson, W.H., Jr.; Wang, S.C.; Stanley, T.M.; Czerwinski, R.M.; Almrud, J.J.; Poelarends, G.J.; Murzin, A.G.; Whitman, C.P. 4-Oxalocrotonate tautomerase, its homologue YwhB, and active vinylpyruvate hydratase: synthesis and evaluation of 2-fluoro substrate analogues (2004), Biochemistry, 43, 10490-10501.
[Orii 2006] Orii, C.; Takenaka, S.; Murakami, S.; Aoki, K. Metabolism of 4-amino-3-hydroxybenzoic acid by Bordetella sp. strain 10d: a different modified meta-cleavage pathway for 2-aminophenols (2006), Biosci. Biotechnol. Biochem., 70, 2653-2661.
[Omokoko 2008] Omokoko, B.; Jaentges, U.K.; Zimmermann, M.; Reiss, M.; Hartmeier, W. Isolation of the phe-operon from G. stearothermophilus comprising the phenol degradative meta-pathway genes and a novel transcriptional regulator (2008), BMC Microbiol., 8, 197.
[Guimaraes 2016] Guimaraes, S.L.; Coitinho, J.B.; Costa, D.M.; Araujo, S.S.; Whitman, C.P.; Nagem, R.A. Crystal structures of apo and liganded 4-oxalocrotonate decarboxylase uncover a structural basis for the metal-assisted decarboxylation of a vinylogous beta-keto acid (2016), Biochemistry, 55, 2632-2645 .